Relations of Homo sapiens GRIN3B in Comparative Toxicogenomics Database, through Pathway Commons
This database curates links between chemicals and genes. Its gene-to-gene pairs are inferred by rule, often only because both genes are linked to the same chemical, so the cited papers may not show a direct effect.

GRIN3B has its expression controlled by TGFB1 [PMID 30165855].
GRIN3B is affected by 17beta-estradiol [PMID 22574217, 30165855]; 4,4'-sulfonyldiphenol [PMID 34979203]; N(alpha)-methyl-L-tryptophan [PMID 31054353]; aflatoxin B1 [PMID 30157460]; benzo[a]pyrene [PMID 27901495]; cisplatin [PMID 27392435]; dioxygen [PMID 26516004]; iron dichloride [PMID 35984750]; ozone [PMID 35430440]; propanal [PMID 26079696]; rotenone [PMID 29955902]; sodium arsenite [PMID 29301061, 34032870]; valproic acid [PMID 29154799].